EC 2.3.1.306: acetyl-CoA:lysine N6-acetyltransferase (BRENDA)
Reaction: acetyl-CoA + L-lysine = CoA + N6-acetyl-L-lysine
Class: Transferases > Acyltransferases > Transferring groups other than aminoacyl groups
Synonyms: LYC1, lysine N6-acetyltransferase
KEGG pathways: Lysine degradation
MetaCyc pathways: L-lysine degradation III

Protein in Saccharomyces cerevisiae: studied in [Bode 1993]
Substrates and products in Saccharomyces cerevisiae: acetyl-CoA + 5-hydroxy-L-lysine -> CoA + N6-acetyl-5-hydroxy-L-lysine [Bode 1993]; acetyl-CoA + L-lysine -> CoA + N6-acetyl-L-lysine [Bode 1993]; acetyl-CoA + L-thialysine -> CoA + N6-acetyl-L-thialysine [Bode 1993]
KM in Saccharomyces cerevisiae: 0.8 mM for acetyl-CoA (pH 8.5, 30°C) [Bode 1993]; 2.8 mM for 5-hydroxy-L-lysine (pH 8.5, 30°C) [Bode 1993]; 5.8 mM for L-lysine (pH 8.5, 30°C) [Bode 1993]; 100 mM for L-thialysine (pH 8.5, 30°C) [Bode 1993]
Expression in Saccharomyces cerevisiae: up-regulated (strongly induced in cells grown on L-lysine as sole carbon source) [Bode 1993]
Subunits in Saccharomyces cerevisiae: monomer (1 * 52000, SDS-PAGE) [Bode 1993]
Molecular weight in Saccharomyces cerevisiae: 48000 Da (gel filtration) [Bode 1993]
pH optimum in Saccharomyces cerevisiae: 8.5 [Bode 1993]
Temperature optimum in Saccharomyces cerevisiae: 37 °C [Bode 1993]

Protein in Candida maltosa: studied in [Schmidt 1988]
Substrates and products in Candida maltosa: acetyl-CoA + 5-hydroxy-DL-lysine -> CoA + N6-acetyl-5-hydroxy-DL-lysine [Schmidt 1988]; acetyl-CoA + L-arginine -> CoA + ? (16% of the activity with L-lysine) [Schmidt 1988]; acetyl-CoA + L-lysine -> CoA + N6-acetyl-L-lysine [Schmidt 1988]; acetyl-CoA + L-thialysine -> CoA + N6-acetyl-L-thialysine (69% of the activity with L-lysine) [Schmidt 1988]; acetyl-CoA + spermidine -> CoA + ? (15% of the activity with L-lysine) [Schmidt 1988]
KM in Candida maltosa: 0.33 mM for acetyl-CoA (pH 8.1, 37°C) [Schmidt 1988]; 10 mM for L-lysine (pH 8.1, 37°C) [Schmidt 1988]
Function in Candida maltosa: metabolism (the enzyme is specific for both acetyl-CoA and L-lysine) [Schmidt 1988]
Expression in Candida maltosa: up-regulated (expression is strongly induced in cells grown on L-lysine as sole carbon source) [Schmidt 1988]
pH optimum in Candida maltosa: 8.1 [Schmidt 1988]

Protein in Candida tropicalis: studied in [Large 1991]
Natural substrates and products in Candida tropicalis: acetyl-CoA + L-lysine -> CoA + N6-acetyl-L-lysine [Large 1991]
Specific activity in Candida tropicalis: 0.045 µmol/min/mg (pH 8.5, 25°C) [Large 1991]
Function in Candida tropicalis: physiological function (L-lysine is degraded in Candida tropicalis via N6-acetyllysine, 5-acetamidovalerate and 5-aminovalerate, both nitrogen atoms being removed by transamination) [Large 1991]
Expression in Candida tropicalis: up-regulated (expression is induced after growth in defined medium on L-lysine as sole nitrogen source) [Large 1991]
pH optimum in Candida tropicalis: 8.5 (assay at) [Large 1991]
Temperature optimum in Candida tropicalis: 25 °C (assay at) [Large 1991]

Protein in Yarrowia lipolytica: LYC1 (P41929) [Beckerich 1994]
Expression in Yarrowia lipolytica: up-regulated (highest expression levels are observed when 5-aminovalerate and lysine are used as a nitrogen source) [Beckerich 1994]
Subunits in Yarrowia lipolytica: x * 43526, calculated from sequence [Beckerich 1994]
Storage in Yarrowia lipolytica: -20°C, crude dialysed extract, stable for months [Beckerich 1994]
Cloning in Yarrowia lipolytica: expression in Saccharomyces cerevisiae [Beckerich 1994]

Protein in Yarrowia lipolytica CLIB 122: LYC1 (P41929) [Beckerich 1994]

References:
[Schmidt 1988] Schmidt, H.; Bode, R.; Birnbaum, D. Lysine degradation in Candida maltosa occurrence of a novel enzyme, acetyl-CoA L-lysine N-acetyltransferase (1988), Arch. Microbiol., 150, 215-218 .
[Bode 1993] Bode, R.; Thurau, A.M.; Schmidt, H. Characterization of acetyl-CoA L-lysine N6-acetyltransferase, which catalyses the first step of carbon catabolism from lysine in Saccharomyces cerevisiae (1993), Arch. Microbiol., 160, 397-400 .
[Beckerich 1994] Beckerich, J.; Lambert, M.; Gaillardin, C. LYC1 is the structural gene for lysine N-6-acetyl transferase in yeast (1994), Curr. Genet., 25, 24-29 .
[Large 1991] Large, P.J.; Robertson, A. The route of lysine breakdown in Candida tropicalis (1991), FEMS Microbiol. Lett., 66, 209-213 .